ModelSEED biochemistry: compounds

3-(Acetyloxy)-9-mercaptoandrosta-3,5-diene-11,17-dione (cpd10687): formula C21H26O4S, charge 0, mass 374.0; SMILES CC(=O)OC1=CC2=CC[C@H]3[C@@H]4CCC(=O)[C@@]4(C)CC(=O)[C@]3(S)[C@@]2(C)CC1; InChIKey AQIYOMKPFQCODB-NHUSPQTBSA-N; KEGG C14992
3-Methoxy-16-octylestra-1,3,5(10)-triene-16beta,17beta-diol (cpd10688): formula C27H42O3, charge 0, mass 414.0; SMILES CCCCCCCC[C@]1(O)C[C@H]2[C@@H]3CCc4cc(OC)ccc4[C@H]3CC[C@]2(C)[C@H]1O; InChIKey OPESDBSJPSZDIT-PJZCFIFPSA-N; KEGG C14994
3-Methoxy-16-ethylestra-1,3,5(10)-triene-16beta,17beta-diol (cpd10689): formula C21H30O3, charge 0, mass 330.0; SMILES CC[C@]1(O)C[C@H]2[C@@H]3CCc4cc(OC)ccc4[C@H]3CC[C@]2(C)[C@H]1O; InChIKey MIAWQCWOHVVLMH-YQPXSLGVSA-N; KEGG C14995
12-(2,3-Dihydroxycyclopentyl)-2-dodecanone (cpd10690): formula C17H32O3, charge 0, mass 284.0; SMILES CC(=O)CCCCCCCCCCC1CCC(O)C1O; InChIKey VOFBBQZXUQXUQN-UHFFFAOYSA-N; KEGG C14996
6-Hydroxy-4',5,7-trimethoxyflavanone (cpd10691): formula C18H18O6, charge 0, mass 330.0; SMILES COc1ccc(C2CC(=O)c3c(cc(OC)c(O)c3OC)O2)cc1; InChIKey JEEVVZXYEKPPCC-UHFFFAOYSA-N; synonyms 2,3-Dihydro-6-hydroxy-2-(4-methoxyphenyl)-5,7-dimethoxy-4H-1- benzopyran-4-one; 2,3-Dihydro-6-hydroxy-2-(4-methoxyphenyl)-5,7-dimethoxy-4H-1-benzopyran-4-one; KEGG C14997
17beta-(1H-Imidazol-4-yl)androst-5-en-3beta-ol (cpd10692): formula C22H33N2O, charge 1, mass 340.0; SMILES C[C@]12CC[C@H]3[C@@H](CC=C4C[C@@H](O)CC[C@@]43C)[C@@H]1CC[C@@H]2c1c[nH]c[nH+]1; InChIKey BBUJYEQSYYZBDG-SPHVDITISA-O; KEGG C14998
10-Hydroxyestra-1,4-dien-3-one acetate (cpd10693): formula C20H26O3, charge 0, mass 314.0; SMILES CC(=O)O[C@]12C=CC(=O)C=C1CC[C@H]1[C@@H]3CCC[C@@]3(C)CC[C@@H]12; InChIKey GFPFWODQGPZXMQ-VYJAJWGXSA-N; KEGG C14999
17beta-(Benzoyloxy)-B-norandrost-4-en-3-one (cpd10694): formula C25H30O3, charge 0, mass 378.0; SMILES C[C@]12CC[C@H]3[C@@H](C=C4CC(=O)CC[C@@]43C)[C@@H]1CC[C@@H]2OC(=O)c1ccccc1; InChIKey TVCDSMIRZGATOA-BKWLFHPQSA-N; KEGG C15000
3beta-(Acetyloxy)-5alpha-androst-16-ene-16-carboxaldehyde (cpd10695): formula C22H32O3, charge 0, mass 344.0; SMILES CC(=O)O[C@H]1CC[C@@]2(C)[C@@H](CC[C@@H]3[C@@H]2CC[C@]2(C)C=C(C=O)C[C@@H]32)C1; InChIKey IZJWIBVOSGOTPV-MZLYOWLHSA-N; KEGG C15001
11alpha,15alpha-Dihydroxypregn-4-ene-3,20-dione (cpd10696): formula C21H30O4, charge 0, mass 346.0; SMILES CC(=O)[C@H]1C[C@H](O)[C@H]2[C@@H]3CC=C4CC(=O)CC[C@]4(C)[C@H]3[C@H](O)C[C@@]21C; InChIKey DWLBRXYDMGPZAL-LBZTYHDASA-N; KEGG C15002
17-Hydroxy-19-nor-17alpha-pregn-5(10)-en-3-one (cpd10697): formula C20H30O2, charge 0, mass 302.0; SMILES CC[C@]1(O)CC[C@H]2[C@@H]3CCC4=C(CCC(=O)C4)[C@H]3CC[C@@]21C; InChIKey FWRAUZJFURIEHP-SLHNCBLASA-N; KEGG C15003
16beta-Chlorotestosterone (cpd10698): formula C19H27ClO2, charge 0, mass 322.0; SMILES C[C@]12CC[C@H]3[C@@H](CC=C4CC(=O)CC[C@@]43C)[C@@H]1C[C@H](Cl)[C@@H]2O; InChIKey HZDPDXYXIHXDTA-KYQPOWKGSA-N; synonyms 16beta-Chloro-17beta-hydroxyandrost-4-en-3-one; KEGG C15004
4-Aminoestra-1,3,5(10)-triene-3,17beta-diol (cpd10699): formula C18H25NO2, charge 0, mass 287.0; SMILES C[C@]12CC[C@@H]3c4ccc(O)c(N)c4CC[C@H]3[C@@H]1CC[C@@H]2O; InChIKey DIDANTCTDBQPRP-ZHIYBZGJSA-N; KEGG C15005
2-Aminoestradiol (cpd10700): formula C18H25NO2, charge 0, mass 287.0; SMILES C[C@]12CC[C@@H]3c4cc(N)c(O)cc4CC[C@H]3[C@@H]1CC[C@@H]2O; InChIKey YGXXBXKYOPKULI-XSSYPUMDSA-N; synonyms 2-Aminoestra-1,3,5(10)-triene-3,17beta-diol; KEGG C15006
2-Nitroestradiol (cpd10701): formula C18H23NO4, charge 0, mass 316.0; SMILES C[C@]12CC[C@@H]3c4cc([N+](=O)[O-])c(O)cc4CC[C@H]3[C@@H]1CC[C@@H]2O; InChIKey GWIXIEVQSOLTQI-XSSYPUMDSA-N; synonyms 2-Nitroestra-1,3,5(10)-triene-3,17beta-diol; KEGG C15007
1,2,3,4,4a,9,10,10a-Octahydro-6-hydroxy-7-isopropyl-1,4a-dimethyl-1- phenanthrenemethanol (cpd10702): formula C20H30O2, charge 0, mass 302.0; SMILES CC(C)c1cc2c(cc1O)C1(C)CCCC(C)(CO)C1CC2; InChIKey ZSMYLYMVTJVQIR-UHFFFAOYSA-N; synonyms 1,2,3,4,4a,9,10,10a-Octahydro-6-hydroxy-7-isopropyl-1,4a-dimethyl-1-phenanthrenemethanol; KEGG C15008
17beta-Hydroxyandrost-4-ene-3,11-dione propionate (cpd10703): formula C22H30O4, charge 0, mass 358.0; SMILES CCC(=O)O[C@H]1CC[C@H]2[C@@H]3CC=C4CC(=O)CC[C@]4(C)[C@H]3C(=O)C[C@]12C; InChIKey KEHRZJIUTFDNOL-LBYDKSIMSA-N; KEGG C15009
16beta-Chloroandrost-4-ene-3,17-dione (cpd10704): formula C19H25ClO2, charge 0, mass 320.0; SMILES C[C@]12CCC(=O)C=C1CC[C@@H]1[C@@H]2CC[C@]2(C)C(=O)[C@@H](Cl)C[C@@H]12; InChIKey KZGAWCNISQUJCJ-HKQXQEGQSA-N; KEGG C15010
11beta,17beta-Dihydroxy-6alpha,17-dimethylandrost-4-en-3-one (cpd10705): formula C21H32O3, charge 0, mass 332.0; SMILES C[C@H]1C[C@@H]2[C@H]([C@@H](O)C[C@@]3(C)[C@H]2CC[C@]3(C)O)[C@@]2(C)CCC(=O)C=C12; InChIKey LZRQDFQQYIQZLG-YEYOAGGMSA-N; KEGG C15011
17beta-Hydroxy-2,17-dimethyl-5alpha-androst-1-en-3-one (cpd10706): formula C21H32O2, charge 0, mass 316.0; SMILES CC1=C[C@@]2(C)[C@@H](CC[C@@H]3[C@@H]2CC[C@@]2(C)[C@H]3CC[C@]2(C)O)CC1=O; InChIKey TVTSDURKYARCML-IYRCEVNGSA-N; KEGG C15012
3beta-(1-Pyrrolidinyl)-5alpha-pregnane-11,20-dione (cpd10707): formula C25H40NO2, charge 1, mass 385.0; SMILES CC(=O)[C@H]1CC[C@H]2[C@@H]3CC[C@H]4C[C@@H]([NH+]5CCCC5)CC[C@]4(C)[C@H]3C(=O)C[C@]12C; InChIKey JYBLPRVSUYUPPM-USQBOPSSSA-O; KEGG C15013
3-(2-Propenyloxy)estra-1,3,5(10)-triene-16,17-dione 16-oxime (cpd10708): formula C21H25NO3, charge 0, mass 339.0; SMILES C=CCOc1ccc2c(c1)CC[C@@H]1[C@@H]2CC[C@]2(C)C(=O)/C(=N/O)C[C@@H]12; InChIKey YEDFYMKASYROKP-BODGLHNHSA-N; KEGG C15014
2beta,21-Dihydroxypregn-4-ene-3,20-dione (cpd10709): formula C21H30O4, charge 0, mass 346.0; SMILES C[C@]12CC[C@H]3[C@@H](CCC4=CC(=O)[C@@H](O)C[C@@]43C)[C@@H]1CC[C@@H]2C(=O)CO; InChIKey KYRHFGKXGJXOGD-FOXYBHETSA-N; KEGG C15015
19-Norpregna-4,17(20)-dien-3-one (cpd10710): formula C20H28O, charge 0, mass 284.0; SMILES C/C=C1\CC[C@H]2[C@@H]3CC=C4CC(=O)CC[C@@H]4[C@H]3CC[C@]12C; InChIKey CVQCPBKKSIRPDA-FLPRELMKSA-N; KEGG C15016
17beta-Hydroxy-5alpha-androst-2-ene-2-carboxaldehyde (cpd10711): formula C20H30O2, charge 0, mass 302.0; SMILES C[C@]12CC(C=O)=CC[C@@H]1CC[C@@H]1[C@@H]2CC[C@]2(C)[C@@H](O)CC[C@@H]12; InChIKey QKKCZNAIRYQRKP-WDCLZLQXSA-N; KEGG C15017
2-Nitroestrone (cpd10712): formula C18H21NO4, charge 0, mass 314.0; SMILES C[C@]12CC[C@@H]3c4cc([N+](=O)[O-])c(O)cc4CC[C@H]3[C@@H]1CCC2=O; InChIKey CXYPVKBFRMXQDI-JPVZDGGYSA-N; synonyms 3-Hydroxy-2-nitroestra-1,3,5(10)-trien-17-one; KEGG C15018
4'-Hydroxy-5,6,7-trimethoxyflavanone (cpd10713): formula C18H18O6, charge 0, mass 330.0; SMILES COc1cc2c(c(OC)c1OC)C(=O)CC(c1ccc(O)cc1)O2; InChIKey PDGDCUUTDPJPTI-UHFFFAOYSA-N; synonyms 2,3-Dihydro-2-(4-hydroxyphenyl)-5,6,7-trimethoxy-4H-1-benzopyran-4- one; 2,3-Dihydro-2-(4-hydroxyphenyl)-5,6,7-trimethoxy-4H-1-benzopyran-4-one; KEGG C15019
17beta-Methylestra-1,3,5(10)-trien-3-ol (cpd10714): formula C19H26O, charge 0, mass 270.0; SMILES C[C@H]1CC[C@H]2[C@@H]3CCc4cc(O)ccc4[C@H]3CC[C@]12C; InChIKey SVEOBRKOIXNDIJ-DQDQBAQVSA-N; KEGG C15020
4,4'-(Diphenylethenylidene)bis[N,N-dimethylbenzenamine] (cpd10715): formula C30H30N2, charge 0, mass 418.0; SMILES CN(C)c1ccc(C(=C(c2ccccc2)c2ccccc2)c2ccc(N(C)C)cc2)cc1; InChIKey DRQOAICHSPZZQO-UHFFFAOYSA-N; KEGG C15021
11alpha,17beta-Dihydroxy-2alpha,17-dimethylandrost-4-en-3-one (cpd10716): formula C21H32O3, charge 0, mass 332.0; SMILES C[C@@H]1C[C@@]2(C)C(=CC1=O)CC[C@@H]1[C@@H]2[C@H](O)C[C@@]2(C)[C@H]1CC[C@]2(C)O; InChIKey QYTBFAIVLHMSQG-RWWLUNCRSA-N; KEGG C15022
19-Chloro-3beta-hydroxyandrost-5-en-17-one acetate (cpd10717): formula C21H29ClO3, charge 0, mass 364.0; SMILES CC(=O)O[C@H]1CC[C@@]2(CCl)C(=CC[C@@H]3[C@@H]2CC[C@]2(C)C(=O)CC[C@@H]32)C1; InChIKey SIBJPHIFXVTUQA-JPRZGNOKSA-N; KEGG C15023
19-Chloro-17beta-hydroxyandrost-4-en-3-one (cpd10718): formula C19H27ClO2, charge 0, mass 322.0; SMILES C[C@]12CC[C@H]3[C@@H](CC=C4CC(=O)CC[C@@]43CCl)[C@@H]1CC[C@@H]2O; InChIKey CCMJVAXAGDAURF-KOUJMVCDSA-N; KEGG C15024
L-365260 (cpd10720): formula C24H22N4O2, charge 0, mass 398.0; SMILES Cc1cccc(NC(=O)N[C@@H]2N=C(c3ccccc3)c3ccccc3N(C)C2=O)c1; InChIKey KDFQABSFVYLGPM-QFIPXVFZSA-N; synonyms N-[(3R)-2,3-Dihydro-1-methyl-2-oxo-5-phenyl-1H-1,4-benzodiazepin-3- yl]-N'-(3-methylphenyl)urea; N-[(3R)-2,3-Dihydro-1-methyl-2-oxo-5-phenyl-1H-1,4-benzodiazepin-3-yl]-N'-(3-methylphenyl)urea; KEGG C15026
2,2-Dimethyl-3,4-bis(4-methoxyphenyl)-2H-1-benzopyran-7-ol acetate (cpd10721): formula C27H26O5, charge 0, mass 430.0; SMILES COc1ccc(C2=C(c3ccc(OC)cc3)C(C)(C)Oc3cc(OC(C)=O)ccc32)cc1; InChIKey YKTJCZCEEMQPMI-UHFFFAOYSA-N; KEGG C15027
alpha-Ethyl-alpha,beta-diphenyl-2-pyridineethanol (cpd10722): formula C21H21NO, charge 0, mass 303.0; SMILES CCC(O)(c1ccccc1)C(c1ccccc1)c1ccccn1; InChIKey KUBRLJSAJBZZKM-UHFFFAOYSA-N; KEGG C15028
3,6-Dimethoxy-19-norpregna-1,3,5,7,9-pentaen-20-one (cpd10723): formula C22H26O3, charge 0, mass 338.0; SMILES COc1ccc2c3c(cc(OC)c2c1)[C@@H]1CC[C@H](C(C)=O)[C@@]1(C)CC3; InChIKey JAAOEGCBXVGVLL-RZUBCFFCSA-N; KEGG C15029
3,6-Dimethoxyestra-1,3,5(10),6,8-pentaene-17beta-carboxylic acid methyl ester (cpd10724): formula C22H26O4, charge 0, mass 354.0; SMILES COC(=O)[C@H]1CC[C@H]2c3cc(OC)c4cc(OC)ccc4c3CC[C@]12C; InChIKey RJVUHVSRJUDNRA-JQVVWYNYSA-N; KEGG C15030
Nortangeretin (cpd10725): formula C15H9O7, charge -1, mass 301.0; SMILES O=c1cc(-c2ccc(O)cc2)oc2c(O)c([O-])c(O)c(O)c12; InChIKey SPZXXUUDYMHBSG-UHFFFAOYSA-M; synonyms 2-(4-Hydroxyphenyl)-5,6,7,8-tetrahydroxy-4H-1-benzopyran-4-one; 5,6,7,8,4'-Pentahydroxyflavone; KEGG C15031
4'-Methoxy-3-morpholino-propiophenone (cpd10726): formula C14H19NO3, charge 0, mass 249.0; SMILES COc1ccc(C(=O)CCN2CCOCC2)cc1; InChIKey MARDRZQLSPCWMG-UHFFFAOYSA-N; synonyms 1-(4-Methoxyphenyl)-3-(4-morpholinyl)-1-propanone; KEGG C15032
Hydroxystenozole (cpd10727): formula C21H30N2O, charge 0, mass 326.0; SMILES C[C@]12Cc3c[nH]nc3C=C1CC[C@@H]1[C@@H]2CC[C@@]2(C)[C@H]1CC[C@]2(C)O; InChIKey OIIHTRLQCQVVQC-OBQKJFGGSA-N; synonyms 17alpha-Methyl-2'H-androsta-2,4-dieno[3,2-c]pyrazol-17beta-ol; KEGG C15033
16alpha-Hydroxycorticosterone (cpd10728): formula C21H30O5, charge 0, mass 362.0; SMILES C[C@]12C[C@H](O)[C@H]3[C@@H](CC=C4CC(=O)CC[C@@]43C)[C@@H]1C[C@@H](O)[C@@H]2C(=O)CO; InChIKey SOFGQYKQHBKRGB-FDNLDUMUSA-N; synonyms 11beta,16alpha,21-Trihydroxypregn-4-ene-3,20-dione; KEGG C15034
17beta-Hydroxy-2alpha-(hydroxymethyl)-5alpha-androstan-3-one (cpd10729): formula C20H32O3, charge 0, mass 320.0; SMILES C[C@]12C[C@@H](CO)C(=O)C[C@@H]1CC[C@@H]1[C@@H]2CC[C@]2(C)[C@@H](O)CC[C@@H]12; InChIKey OKOKLFXLKDXQOK-VDBAHQDGSA-N; KEGG C15035
2alpha-Methyl-5alpha-androstane-3,17-dione (cpd10730): formula C20H30O2, charge 0, mass 302.0; SMILES C[C@@H]1C[C@@]2(C)[C@@H](CC[C@@H]3[C@@H]2CC[C@]2(C)C(=O)CC[C@@H]32)CC1=O; InChIKey RVSSFXUENQNQJK-ROGQGFJNSA-N; KEGG C15036
3-(m-Aminophenyl)-2-(p-methoxyphenyl)acrylonitrile (cpd10733): formula C16H14N2O, charge 0, mass 250.0; SMILES COc1ccc(/C(C#N)=C/c2cccc(N)c2)cc1; InChIKey RYWLHRBANKUJLH-NTEUORMPSA-N; KEGG C15039
GYKI 52466 (cpd10734): formula C17H15N3O2, charge 0, mass 293.0; SMILES CC1=NN=C(c2ccc(N)cc2)c2cc3c(cc2C1)OCO3; InChIKey LFBZZHVSGAHQPP-UHFFFAOYSA-N; synonyms 4-(8-Methyl-9H-1,3-dioxolo[4,5-h][2,3]benzodiazepin-5-yl)benzenamine; KEGG C15040
17-Methylandrost-5-ene-3beta,11beta,17beta-triol (cpd10735): formula C20H32O3, charge 0, mass 320.0; SMILES C[C@]12CC[C@H](O)CC1=CC[C@@H]1[C@@H]2[C@@H](O)C[C@@]2(C)[C@H]1CC[C@]2(C)O; InChIKey GKKUXCSIYRLCSI-AGVUXJGHSA-N; KEGG C15041
4-(2-Pyrazinylethenyl)phenol (cpd10736): formula C12H10N2O, charge 0, mass 198.0; SMILES Oc1ccc(/C=C/c2cnccn2)cc1; InChIKey KDLWVYJOFARPRV-DAFODLJHSA-N; KEGG C15042
2-[2-(4-Pyridinyl)-1-butenyl]phenol (cpd10737): formula C15H15NO, charge 0, mass 225.0; SMILES CC/C(=C\c1ccccc1O)c1ccncc1; InChIKey BHNJIESAHPLLFU-VAWYXSNFSA-N; KEGG C15043
2,3-Dimethoxy-[2-(4-Pyridinyl)-1-butenyl]phenol (cpd10738): formula C17H19NO2, charge 0, mass 269.0; SMILES CC/C(=C\c1cccc(OC)c1OC)c1ccncc1; InChIKey YXWFEYDSRHCXBA-OUKQBFOZSA-N; synonyms 4-[1-[(2,3-Dimethoxyphenyl)methylene]propyl]pyridine; KEGG C15044